Organism: Saccharomyces cerevisiae S288C
Source: YHTP2008, clusters from affinity purification and mass spectrometry

Subunits:
1. POP1
2. POP3
3. POP4
4. POP5
5. POP6
6. POP7
7. POP8
8. RPP1
9. SNM1

Related known complex: RNase MRP; RNase P; rRNA splicing

Complex: High-throughput cluster 28